MNXR131048: 24R-Vitamin D-25-hydroxylase (D3)

Reaction: secalciferol (MNXM1101169) + NADP(+) (MNXM5) + H2O (WATER) = calcidiol (MNXM1371240) + H(+) (MNXM1) + O2 (MNXM735438) + NADPH (MNXM738702)
Mass and charge balanced.
Compounds:
- secalciferol (MNXM1101169; chebi:28818), C27H44O3, charge 0, SMILES C=C1CC[C@H](O)C/C1=C/C=C1\CCC[C@]2(C)[C@@H]([C@H](C)CC[C@@H](O)C(C)(C)O)CC[C@@H]12
- NADP(+) (MNXM5; chebi:58349), C21H25N7O17P3, charge -3, SMILES NC(=O)C1=CC=C[N+]([C@@H]2O[C@H](COP(=O)([O-])OP(=O)([O-])OC[C@H]3O[C@@H](N4C=NC5=C4N=CN=C5N)[C@H](OP(=O)([O-])[O-])[C@@H]3O)[C@@H](O)[C@H]2O)=C1
- H2O (WATER; mnx:WATER), H2O, charge 0, SMILES [H]O[H]
- calcidiol (MNXM1371240; chebi:17933), C27H44O2, charge 0, SMILES C=C1CC[C@H](O)C/C1=C/C=C1\CCC[C@]2(C)[C@@H]([C@H](C)CCCC(C)(C)O)CC[C@@H]12
- H(+) (MNXM1; mnx:PROTON), H, charge 1, SMILES [H+]
- O2 (MNXM735438; chebi:15379), O2, charge 0, SMILES O=O
- NADPH (MNXM738702; chebi:57783), C21H26N7O17P3, charge -4, SMILES NC(=O)C1=CN([C@@H]2O[C@H](COP(=O)([O-])OP(=O)([O-])OC[C@H]3O[C@@H](N4C=NC5=C4N=CN=C5N)[C@H](OP(=O)([O-])[O-])[C@@H]3O)[C@@H](O)[C@H]2O)C=CC1
EC numbers: 1.14.13.126 (Transferred entry: 1.14.15.16); 1.14.15.16 (vitamin D3 24-hydroxylase)

The same reaction in each source database:
- BiGG 24_25VITD3Hm (24R-Vitamin D-25-hydroxylase (D3)): H2O H2O + Nicotinamide adenine dinucleotide phosphate + 24R,25-Dihydroxyvitamin D3 = H+ + Nicotinamide adenine dinucleotide phosphate - reduced + O2 O2 + 25-Hydroxyvitamin D3
- BiGG RE2240C (RE2240): H2O H2O + Nicotinamide adenine dinucleotide phosphate + 24R,25-Dihydroxyvitamin D3 = H+ + Nicotinamide adenine dinucleotide phosphate - reduced + O2 O2 + 25-Hydroxyvitamin D3
- SABIO-RK 12063: H+ + NADPH + O2 + Calcidiol = H2O + NADP+ + Secalciferol
- VMH 24_25VITD3Hm: O2 + h + Nicotinamide adenine dinucleotide phosphate - reduced + calcidiol => Water + Nicotinamide adenine dinucleotide phosphate + (24R)-24,25-dihydroxycalciol
- VMH RE2240C: O2 + h + calcidiol + Nicotinamide adenine dinucleotide phosphate - reduced => Water + (24R)-24,25-dihydroxycalciol + Nicotinamide adenine dinucleotide phosphate
